Protein kinase superfamily, RIO-type Ser/Thr kinase
Organism: Homo sapiens
Source: UniProt family, family

Members (3):
- RIOK1, RIOK2, RIOK3